RHEA:55272: 11-cis-retinol + tetradecanoyl-CoA = 11-cis-retinyl tetradecanoate + CoA

Left side:
- 11-cis-retinol: CHEBI:16302; formula C20H30O, charge 0; SMILES CC1=C(/C=C/C(C)=C/C=C\C(C)=C\CO)C(C)(C)CCC1
- tetradecanoyl-CoA [myristoyl-CoA(4−)]: CHEBI:57385; formula C35H58N7O17P3S, charge -4; SMILES CCCCCCCCCCCCCC(=O)SCCNC(=O)CCNC(=O)[C@H](O)C(C)(C)COP(=O)([O-])OP(=O)([O-])OC[C@H]1O[C@@H](n2cnc3c(N)ncnc32)[C@H](O)[C@@H]1OP(=O)([O-])[O-]
Right side:
- 11-cis-retinyl tetradecanoate: CHEBI:138676; formula C34H56O2, charge 0; SMILES CCCCCCCCCCCCCC(=O)OC/C=C(C)/C=C\C=C(C)\C=C\C1=C(C)CCCC1(C)C
- CoA [coenzyme A(4−)]: CHEBI:57287; formula C21H32N7O16P3S, charge -4; SMILES CC(C)(COP(=O)([O-])OP(=O)([O-])OC[C@H]1O[C@@H](n2cnc3c(N)ncnc32)[C@H](O)[C@@H]1OP(=O)([O-])[O-])[C@@H](O)C(=O)NCCC(=O)NCCS
Reaction SMILES (left to right): CC1=C(/C=C/C(C)=C/C=C\C(C)=C\CO)C(C)(C)CCC1.CCCCCCCCCCCCCC(=O)SCCNC(=O)CCNC(=O)[C@H](O)C(C)(C)COP(=O)([O-])OP(=O)([O-])OC[C@H]1O[C@@H](N2C=NC3=C2N=CN=C3N)[C@H](O)[C@@H]1OP(=O)([O-])[O-]>>CCCCCCCCCCCCCC(=O)OC/C=C(C)/C=C\C=C(C)\C=C\C1=C(C)CCCC1(C)C.CC(C)(COP(=O)([O-])OP(=O)([O-])OC[C@H]1O[C@@H](N2C=NC3=C2N=CN=C3N)[C@H](O)[C@@H]1OP(=O)([O-])[O-])[C@@H](O)C(=O)NCCC(=O)NCCS
Status: approved, chemically balanced.
Specific form of: 11-cis-retinol + a fatty acyl-CoA = 11-cis-retinyl ester + CoA (RHEA:77767)

Enzymes curated in Swiss-Prot (2 proteins, 2 organisms):
- Mus musculus (Mouse): Awat2, Acyl-CoA wax alcohol acyltransferase 2 (Q6E1M8; physiological direction left-to-right; experimental; PMID:28096191)
- Homo sapiens (Human): AWAT2, Acyl-CoA wax alcohol acyltransferase 2 (Q6E213; physiological direction left-to-right; by similarity)

Literature: PMID:28096191
